CLEC4D: innate immunity interactions
Curated in InnateDB. Organism: Homo sapiens.

CLEC6A physically interacts with CLEC4D (physical interaction). anti bait coimmunoprecipitation, macrophage, ascites, PMID 23911656
Syk interacts with CLEC4D (physical association). anti bait coimmunoprecipitation, macrophage, ascites, PMID 22689578